SEED subsystem: Nitric oxide synthase

Functional roles, each with the reactions it catalyses.

Manganese superoxide dismutase (EC 1.15.1.1)
  2 H+ + 2 O2- => O2 + H2O2 (rxn00206)
Nitric oxide synthase oxygenase (EC 1.-.-.-)
  NADPH + O2 + 2 N-(omega)-Hydroxyarginine => NADP + 5 H+ + 2 Citrulline + 2 NO (rxn00082)
  NADPH + O2 + L-Arginine + H+ => H2O + NADP + N-(omega)-Hydroxyarginine (rxn00400)